Targets of GZF3
Saccharomyces cerevisiae S288C, Saccharomyces Genome Database

Regulator gene: YJL110C, Gzf3p

Targets (16):
- YNCP0024C (tI(AAU)P2), tRNA-Ile: chromatin immunoprecipitation-chip
- PHO11 (YAR071W), acid phosphatase PHO11: microarray RNA expression level
- FUI1 (YBL042C), uridine permease: microarray RNA expression level
- PHO5 (YBR093C), acid phosphatase PHO5: microarray RNA expression level
- AGP1 (YCL025C), amino acid transporter AGP1: microarray RNA expression level
- GAT1 (YFL021W), Gat1p: microarray RNA expression level
- ZRT1 (YGL255W), high-affinity Zn(2+) transporter ZRT1: microarray RNA expression level
- PHO12 (YHR215W), acid phosphatase PHO12: microarray RNA expression level
- GAP1 (YKR039W), amino acid permease GAP1: microarray RNA expression level
- YBT1 (YLL048C), bile acid-transporting ATPase YBT1: chromatin immunoprecipitation-chip
- IZH3 (YLR023C), Izh3p: chromatin immunoprecipitation-chip
- YLR157C-B, gag-pol fusion protein: microarray RNA expression level
- YLR162W, uncharacterized protein: microarray RNA expression level
- MEP2 (YNL142W), ammonium permease MEP2: microarray RNA expression level
- RIB4 (YOL143C), lumazine synthase RIB4: microarray RNA expression level
- BSP1 (YPR171W), Bsp1p: chromatin immunoprecipitation-chip
